# nocturnin
KEGG ortholog K18764
Symbol: NOCT, CCRN4L
EC: 3.1.3.108

[Functional classification]
KEGG Orthology (KO) > Brite Hierarchies > Protein families: genetic information processing > Messenger RNA biogenesis
Enzymes > 3. Hydrolases > 3.1  Acting on ester bonds > 3.1.3  Phosphoric-monoester hydrolases > 3.1.3.108  nocturnin
Messenger RNA biogenesis > Eukaryotic type > mRNA degradation factors > 3'-5' decay > Other 3'-5' decay factors

[Genes in model organisms]
Homo sapiens (human): NOCT
Mus musculus (house mouse): Noct
Drosophila melanogaster (fruit fly): cu
Rattus norvegicus (rat): Noct
Danio rerio (zebrafish): noctb, nocta

[Cross-references]
COG: COG5239
GO: 0102757 0019178

[References]
Dupressoir A et al. Characterization of a mammalian gene related to the yeast CCR4 general transcription factor and revealed by transposon insertion. J Biol Chem 274:31068-75 (1999) PMID:10521507
Estrella MA et al. The metabolites NADP(+) and NADPH are the targets of the circadian protein Nocturnin (Curled). Nat Commun 10:2367 (2019) PMID:31147539
